# Nfa21130 regulon

Organism: Rhodococcus opacus B4
Source: RegPrecise 3
Regulator type: Transcription factor
Size: 1 genes in 1 operons
Method: comparative genomics reconstruction; positions are relative to the first gene's start codon

Regulated operons:
Operon pcaC
  Site: GAATTGGCCCAA-(12)-GAATTGAACCAC at -69 (score 9.2)
  pcaC (ROP_51340): 4-carboxymuconolactone decarboxylase domain/alkylhydroperoxidase AhpD family core domain protein

Biological process: Metabolite transport
Regulator family: GntR/MocR
Regulator locus tag: ROP_51330
Regulog: Nfa21130 - Nocardiaceae
